# Micropsia
Organism: Homo sapiens
Source: DisGeNet, disease

Members (6):
- ATXN7, CLN6, TSEN2, TSEN34, TSEN54, TTPA